Caption: Proposed model of the mode of inhibition of stomatal closure by Xcc. The DSF (diamonds), which mediates cell-to-cell communication, interacts with the cell surface receptor RpfC, which in turn triggers signaling that leads to transcription of genes required for the synthesis of the stomatal inhibitory compound (triangles). This molecule diffuses to the extracellular space and gets contact with stomatal guard cells, where it blocks stomatal closure induced by ABA or PAMPs by interfering with some signaling component within a putative signaling pathway branch including H2O2 and MPK3. MPK3 is absolutely required for bacterial or PAMP-induced promotion of closure pathway, as shown by the failure of MPK3 antisense plants to close stomata in response to these stimuli. For ABA, instead, other pathways, including ABA-induced cytosolic pH increase, would compensate for the absence of MPK3. The failure of the stomatal inhibitor to interfere with promotion of closure by ABA in MPK3 antisense plants could be explained by compensatory adjustments within the guard-cell-signaling network, indicated by thick arrows, that would make up for the absence of MPK3. WT, Wild type; LRR, Leu-rich repeat receptor.
Paper: Xanthomonas campestris Overcomes Arabidopsis Stomatal Innate Immunity through a DSF Cell-to-Cell Signal-Regulated Virulence Factor. Gustavo E. Gudesblat, et al. Plant Physiol. 2009 Feb;149(2):1017-1027. PMC2633826, F8
Pathway figure: Proposed model of the mode of inhibition of stomatal closure by Xcc
